ModelSEED biochemistry: EC 1.6.6

11 reactions.

NIRBD-RXN.c (rxn00568): 3 NADH + 4 H+ + Nitrite => 2 H2O + 3 NAD + NH3. EC 1.6.6.-, 1.7.1.15, 1.7.1.4; KEGG R00787; MetaCyc NIRBD-RXN, RXN-13854, RXN0-6377; BiGG NTRIR2x; Rhea 24628, 24629, 24630, 24631; also called Nitrite reductase (NAD(P)H); nitrite Reductase (NADH); nitrite reductase (nad(p)h)
RXN-35.c (rxn23855): NADPH + 2 H+ + Canaline => NADP + NH3 + L-Homoserine. EC 1.6.6.-; MetaCyc RXN-35
nitrite:NAD+ oxidoreductase (rxn00571): NADH + 2 H+ + Nitrate => H2O + NAD + Nitrite. EC 1.6.6.1, 1.7.1.1, 1.7.1.2; KEGG R00794; MetaCyc NITRATE-REDUCTASE-NADH-RXN, NITRATE-REDUCTASE-NADPORNOPH-RXN; Rhea 17913, 17914, 17915, 17916; also called NADH-dependent nitrate reductase; NADH-nitrate reductase; NADH2:nitrate oxidoreductase; NADH:nitrate oxidoreductase
nitrate reductase (NADH) (rxn32166): NADH + 2 H+ + Nitrate => H2O + NAD + Nitrite. EC 1.6.6.1, 1.7.1.1, 1.7.1.2; KEGG R00794; MetaCyc NITRATE-REDUCTASE-NADH-RXN, NITRATE-REDUCTASE-NADPORNOPH-RXN; Rhea 17913, 17914, 17915, 17916; also called NADH-dependent nitrate reductase; NADH-nitrate reductase; NADH2:nitrate oxidoreductase; NADH:nitrate oxidoreductase; obsolete duplicate of rxn00571, rxn34009, rxn38182
Nitrate Reductase (rxn34009): NADH + 2 H+ + Nitrate => H2O + NAD + Nitrite. EC 1.6.6.1, 1.7.1.1, 1.7.1.2; KEGG R00794; MetaCyc NITRATE-REDUCTASE-NADH-RXN, NITRATE-REDUCTASE-NADPORNOPH-RXN; Rhea 17913, 17914, 17915, 17916; also called NADH-dependent nitrate reductase; NADH-nitrate reductase; NADH2:nitrate oxidoreductase; NADH:nitrate oxidoreductase; obsolete duplicate of rxn00571, rxn32166, rxn38182
NITRATE-REDUCTASE-NADH-RXN.n (rxn38182): NADH + 2 H+ + Nitrate => H2O + NAD + Nitrite. EC 1.6.6.1, 1.7.1.1, 1.7.1.2; KEGG R00794; MetaCyc NITRATE-REDUCTASE-NADH-RXN, NITRATE-REDUCTASE-NADPORNOPH-RXN; Rhea 17913, 17914, 17915, 17916; also called NADH-dependent nitrate reductase; NADH-nitrate reductase; NADH2:nitrate oxidoreductase; NADH:nitrate oxidoreductase; obsolete duplicate of rxn00571, rxn32166, rxn34009
inosine-5'-phosphate:NADP+ oxidoreductase (aminating) (rxn00837): NADP + NH3 + IMP => NADPH + 2 H+ + GMP. EC 1.6.6.8, 1.7.1.7; KEGG R01134; MetaCyc GMP-REDUCT-RXN; BiGG GMPR; Rhea 17185, 17186, 17187, 17188; also called GMP reductase; GMPreductase; NADH:guanosine-5'-phosphate oxidoreductase (deaminating); NADH:guanosine-5'-phosphate oxidoreductase(deaminating)
GMP reductase (rxn30029): NADP + NH3 + IMP => NADPH + 2 H+ + GMP. EC 1.6.6.8, 1.7.1.7; KEGG R01134; MetaCyc GMP-REDUCT-RXN; BiGG GMPR; Rhea 17185, 17186, 17187, 17188; also called GMPreductase; NADH:guanosine-5'-phosphate oxidoreductase (deaminating); NADH:guanosine-5'-phosphate oxidoreductase(deaminating); NADPH2:guanosine-5'-phosphate oxidoreductase (deaminating); obsolete duplicate of rxn00837
NADH:trimethylamine-N-oxide oxidoreductase (rxn01861): NADH + 2 H+ + (CH3)3NO => H2O + NAD + (CH3)3N. EC 1.6.6.9; KEGG R02559; MetaCyc TMAOREDUCT-RXN; Rhea 22024, 22025, 22026, 22027; also called TMAO reductase; TOR; trimethylamine N-oxide reductase; trimethylamine oxide reductase
NADH:trimethylamine-N-oxide oxidoreductase (rxn01862): H+ + (CH3)3NO + FADH2 => H2O + FAD + (CH3)3N. EC 1.6.6.9; KEGG R02560
NADH:trimethylamine-N-oxide oxidoreductase (rxn27333): NADH + 2 H+ + (CH3)3NO => H2O + NAD + (CH3)3N. EC 1.6.6.9; KEGG R02559; MetaCyc TMAOREDUCT-RXN; Rhea 22024, 22025, 22026, 22027; also called TMAO reductase; TOR; trimethylamine N-oxide reductase; trimethylamine oxide reductase; obsolete duplicate of rxn01861